Pathway: dimethylallyl diphosphate biosynthesis
Organism: Escherichia fergusonii (strain ATCC 35469 / DSM 13698 / CCUG 18766 / IAM 14443 / JCM 21226 / LMG 7866 / NBRC 102419 / NCTC 12128 / CDC 0568-73)

Class: Isoprenoid biosynthesis

Sub-pathway: dimethylallyl diphosphate from (2E)-4-hydroxy-3-methylbutenyl diphosphate
Step 1 of 1: 4-hydroxy-3-methylbut-2-enyl diphosphate reductase, gene ispH (EFER_0022), UniProt B7LVN5, EC 1.17.7.4
  isopentenyl diphosphate + 2 oxidized [2Fe-2S]-[ferredoxin] + H2O = (2E)-4-hydroxy-3-methylbut-2-enyl diphosphate + 2 reduced [2Fe-2S]-[ferredoxin] + 2 H(+) [RHEA:24488]
  dimethylallyl diphosphate + 2 oxidized [2Fe-2S]-[ferredoxin] + H2O = (2E)-4-hydroxy-3-methylbut-2-enyl diphosphate + 2 reduced [2Fe-2S]-[ferredoxin] + 2 H(+) [RHEA:24825]
  Cofactors: [4Fe-4S] cluster
  Function: Catalyzes the conversion of 1-hydroxy-2-methyl-2-(E)-butenyl 4-diphosphate (HMBPP) into a mixture of isopentenyl diphosphate (IPP) and dimethylallyl diphosphate (DMAPP). Acts in the terminal step of the DOXP/MEP pathway for isoprenoid precursor biosynthesis.
  Evidence for the pathway: by sequence model
